Relations of Homo sapiens CAPN10-DT in Comparative Toxicogenomics Database, through Pathway Commons

CAPN10-DT is affected by aflatoxin M1 [PMID 30928695]; doxorubicin [PMID 29803840].